MNXR106304: Resistance-Nodulation-Cell Division (RND)

Reaction: hydrogencarbonate (MNXM1094693) [side 1] + 2,4-dinitrophenyl-S-glutathione (MNXM1101886) [side 1] + serotonin (MNXM357) [side 2] = hydrogencarbonate (MNXM1094693) [side 2] + 2,4-dinitrophenyl-S-glutathione (MNXM1101886) [side 2] + serotonin (MNXM357) [side 1]
Mass and charge balanced. Transport between compartments.
EC numbers: 2.A.60.1.14

The same reaction in each source database:
- BiGG r2489 (Resistance-Nodulation-Cell Division (RND)): Bicarbonate [cytosol] + Serotonin [extracellular] + S-glutathionyl-2-4-dinitrobenzene [cytosol] = Bicarbonate [extracellular] + Serotonin [cytosol] + S-glutathionyl-2-4-dinitrobenzene [extracellular]
- VMH r2489: Bicarbonate [extracellular] + Serotonin [cytosol] + 1-(S-Glutathionyl)-2,4-Dinitrobenzene [extracellular] => Bicarbonate [cytosol] + Serotonin [extracellular] + 1-(S-Glutathionyl)-2,4-Dinitrobenzene [cytosol]
